Pathway: glycerol degradation via glycerol kinase pathway
Organism: Shewanella sediminis (strain HAW-EB3)

Class: Polyol metabolism

Sub-pathway: sn-glycerol 3-phosphate from glycerol
Step 1 of 1: Glycerol kinase, gene glpK (Ssed_0399), UniProt A8FQ89, EC 2.7.1.30
  glycerol + ATP = sn-glycerol 3-phosphate + ADP + H(+) [RHEA:21644]
  Regulation: Inhibited by fructose 1,6-bisphosphate (FBP).
  Evidence for the pathway: by sequence model
